CcpN regulon
Oenococcus oeni PSU-1, RegPrecise 3

Biological process: Gluconeogenesis
Regulator family: CcpN
Regulator locus tag: OEOE_1329
Regulog: CcpN - Lactobacillaceae
Regulator type: Transcription factor
Regulation mode: repressor
Size: 1 genes in 1 operons
Method: comparative genomics reconstruction; positions are relative to the first gene's start codon

Regulated operons:
Operon ccpN
  Site: TAATTATGTTTAATAAAAAAA at -144 (score 4.4)
  ccpN (OEOE_1329): Gluconeogenesis transcriptional regulator CcpN, CcpN family
